Pathway: betaine biosynthesis via choline pathway
Organism: Burkholderia pseudomallei (strain 1710b)

Class: Amine and polyamine biosynthesis

Regulator: HTH-type transcriptional regulator BetI, gene betI (BURPS1710b_A0375), UniProt Q3JLL9
  Function: Repressor involved in the biosynthesis of the osmoprotectant glycine betaine. It represses transcription of the choline transporter BetT and the genes of BetAB involved in the synthesis of glycine betaine (By similarity).

Sub-pathway: betaine aldehyde from choline (cytochrome c reductase route)
Step 1 of 1: Oxygen-dependent choline dehydrogenase, gene betA (BURPS1710b_A0377), UniProt Q3JLL7, EC 1.1.99.1, 1.2.1.8
  choline + A = betaine aldehyde + AH2 [RHEA:17433]
  betaine aldehyde + NAD(+) + H2O = glycine betaine + NADH + 2 H(+) [RHEA:15305]
  Cofactors: FAD
  Evidence for the pathway: by sequence model

Sub-pathway: betaine from betaine aldehyde
Step 1 of 1: Betaine aldehyde dehydrogenase, gene betB (BURPS1710b_A0376), UniProt Q3JLL8, EC 1.2.1.8
  betaine aldehyde + NAD(+) + H2O => glycine betaine + NADH + 2 H(+) [RHEA:15305]
  Cofactors: K(+)
  Evidence for the pathway: by sequence model
